MNXR200664: mercury(II) reductase

Reaction: uranium dioxide (MNXM1566327) + H(+) (MNXM1) + NADP(+) (MNXM5) = dioxouranium(2+) (MNXM51129) + NADPH (MNXM738702)
Mass and charge balanced.
EC numbers: 1.16.1.1 (mercury(II) reductase)

The same reaction in each source database:
- MetaCyc RXN2PN3-15: uranium dioxide + NADP+ + H+ <= UO2+ + NADPH
